Tricarboxylic acid cycle in Pseudomonas syringae pv. tomato (strain ATCC BAA-871 / DC3000)

Class: Carbohydrate metabolism

Sub-pathway: (S)-malate from fumarate
Step 1 of 1: Fumarate hydratase class II, gene fumC (PSPTO_1731), UniProt Q885V0, EC 4.2.1.2
  (S)-malate = fumarate + H2O [RHEA:12460]
  Location: Cytoplasm
  Function: Involved in the TCA cycle. Catalyzes the stereospecific interconversion of fumarate to L-malate.
  Evidence for the pathway: by sequence model

Sub-pathway: oxaloacetate from (S)-malate (quinone route)
Step 1 of 1: Probable malate:quinone oxidoreductase, gene mqo (PSPTO_1136), UniProt Q887Z4, EC 1.1.5.4
  (S)-malate + a quinone = a quinol + oxaloacetate [RHEA:46012]
  Cofactors: FAD
  Evidence for the pathway: by sequence model

Sub-pathway: succinate from succinyl-CoA (ligase route)
Step 1 of 1: Succinate--CoA ligase [ADP-forming] subunit beta, gene sucC (PSPTO_2202), UniProt Q883Z4, EC 6.2.1.5
  succinyl-CoA + ADP + phosphate => succinate + ATP + CoA [RHEA:17661]
  succinyl-CoA + GDP + phosphate => GTP + succinate + CoA [RHEA:22120]
  Cofactors: Mg(2+)
  Function: Succinyl-CoA synthetase functions in the citric acid cycle (TCA), coupling the hydrolysis of succinyl-CoA to the synthesis of either ATP or GTP and thus represents the only step of substrate-level phosphorylation in the TCA. The beta subunit provides nucleotide specificity of the enzyme and binds the substrate succinate, while the binding sites for coenzyme A and phosphate are found in the alpha subunit.
  Evidence for the pathway: by sequence model
